Ces2a (MGI:MGI:2142491)
Organism: Mus musculus
Type: Gene Ontology causal activity model

Annotated activities:
- Ces2a has carboxylesterase activity [direct assay: PMID 15123619]
- Ces2a acts causally upstream of or within glycoprotein biosynthetic process [direct assay: PMID 15208658]